MNXR108326: acetyl-CoA:thioethanolamine S-acetyltransferase

Reaction: acetyl-CoA + cysteamine = S-acetylcysteamine + CoA
Mass and charge balanced.
Compounds:
- acetyl-CoA (MNXM1104266; chebi:57288), C23H34N7O17P3S, charge -4, SMILES CC(=O)SCCNC(=O)CCNC(=O)[C@H](O)C(C)(C)COP(=O)([O-])OP(=O)([O-])OC[C@H]1O[C@@H](N2C=NC3=C2N=CN=C3N)[C@H](O)[C@@H]1OP(=O)([O-])[O-]
- cysteamine (MNXM1226; chebi:58029), C2H8NS, charge 1, SMILES [NH3+]CCS
- S-acetylcysteamine (MNXM4814; chebi:58295), C4H10NOS, charge 1, SMILES CC(=O)SCC[NH3+]
- CoA (MNXM727276; chebi:57287), C21H32N7O16P3S, charge -4, SMILES CC(C)(COP(=O)([O-])OP(=O)([O-])OC[C@H]1O[C@@H](N2C=NC3=C2N=CN=C3N)[C@H](O)[C@@H]1OP(=O)([O-])[O-])[C@@H](O)C(=O)NCCC(=O)NCCS
EC numbers: 2.3.1.11 (thioethanolamine S-acetyltransferase)

The same reaction in each source database:
- KEGG R03668 (acetyl-CoA:thioethanolamine S-acetyltransferase): Acetyl-CoA + Cysteamine <=> CoA + S-Acetylthioethanolamine
- MetaCyc THIOETHANOLAMINE-S-ACETYLTRANSFERASE-RXN: cysteamine + acetyl-CoA = S-acetylthioethanolamine + coenzyme A
- Rhea 23280: cysteamine + acetyl-CoA = S-acetylcysteamine + CoA
- ModelSEED rxn02607 (Acetyl-CoA:thioethanolamine S-acetyltransferase; R03668; acetyl-CoA:2-aminoethanethiol S-acetyltransferase; acetyl-CoA:thioethanolamine S-acetyltransferase; thioethanolamine S-acetyltransferase; thioethanolamine acetyltransferase; thioltransacetylase B): Acetyl-CoA + Cysteamine = CoA + S-Acetylthioethanolamine
